Pathway figure: Artemisia argyi-enhanced Mesenchymal Stem Cell Exosomes Alleviates Inflammation in C28/I2 Chondrocytes by inhibiting NFKB
Paper: Artemisia argyi-enhanced Mesenchymal Stem Cell Exosomes Alleviates Inflammation in C28/I2 Chondrocytes by inhibiting NF-κB. Shih-Wen Kao, et al. Int J Med Sci. 2026;23(3). PMC12965070, F4
Text mining of the figure suggests these Homo sapiens genes: MMP13, ADAMTS5, ADAMTS14

Caption: AA-enhanced WJSCs-derived exosomes effectively alleviate H₂O₂-induced inflammation and cartilage damage through the inhibition of the NF-κB pathway, offering a promising therapeutic strategy for osteoarthritis by combining regenerative and anti-inflammatory effects
